Pathway figure: Reprogramming lipid metabolism as potential strategy for hematological malignancy therapy
Paper: Reprogramming lipid metabolism as potential strategy for hematological malignancy therapy. Leqiang Zhang, et al. Front Oncol. 2022;12:987499. PMC9465383, F2

Caption: Biological Functions of Bioactive Phospholipids. S1P is generated through phosphorylation of sphingosine by SK. S1P mediates tumor cell proliferation, invasion, angiogenesis, drug resistance and immune escape. Moreover, AC can decompose the pro-death sphingolipid ceramide to generate sphingosine, which subsequently generates S1P. AC and S1P can activate the NF-κB pathway, and mediating the expression of the drug efflux pump P-gp. The bioactive phospholipids such as S1P, C1P, LPC and LPA can stimulate the p42/44 MAPK and AKT signaling pathways. Moreover, as substances that can inhibit the migration of hematological cells, HO-1 and iNOS can be down-regulated by bioactive phospholipids in a p38 MAPK-dependent manner, thereby promoting the migration and adhesion of human leukemia cells.
